# NAC012 regulon

Organism: Arabidopsis thaliana
Source: AGRIS AtRegNet

Activated targets (37):
- MYB46 (AT5G12870), myb domain protein 46: direct, Zhong et al.
- AT1G66810, Zinc finger C-x8-C-x5-C-x3-H type family protein: direct, Ko et al.
- MYB83 (AT3G08500), myb domain protein 83: direct, McCarthy et al. 2009, PMID 19808805
- MYB32 (AT4G34990), myb domain protein 32: direct, Wang et al. 2011, PMID 21135241
- NAC012 (AT1G32770), NAC domain containing protein 12: direct
- KNAT7 (AT1G62990), homeobox knotted-like protein: direct, Zhong et al. 2008, PMID 18952777
- AtMYB103 (AT1G63910), myb domain protein 103: direct, Zhong et al. 2008, PMID 18952777
- MYB20 (AT1G66230), myb domain protein 20: indirect, Zhong et al. 2008, PMID 18952777
- MYB42 (AT4G12350), myb domain protein 42: indirect, Zhong et al. 2008, PMID 18952777
- MYB43 (AT5G16600), myb domain protein 43: indirect, Zhong et al. 2008, PMID 18952777
- MYB52 (AT1G17950), myb domain protein 52: indirect, Zhong et al. 2008, PMID 18952777
- MYB54 (AT1G73410), myb domain protein 54: indirect, Zhong et al. 2008, PMID 18952777
- MYB69 (AT4G33450), myb domain protein 69: indirect, Zhong et al. 2008, PMID 18952777
- NAC073 (AT4G28500), NAC domain containing protein 73: indirect, Zhong et al. 2008, PMID 18952777
- NAC010 (AT1G28470), NAC domain containing protein 10: direct, Zhong et al. 2008, PMID 18952777
- XTH10 (AT2G14620), xyloglucan endotransglucosylase/hydrolase 10: direct, Zhong et al. 2010, PMID 20935069
- NAC103 (AT5G64060), NAC domain containing protein 103: direct, Zhong et al. 2010, PMID 20935069
- CSLB01 (AT2G32610), cellulose synthase-like B1: direct, Zhong et al. 2010, PMID 20935069
- CSLB02 (AT2G32620), cellulose synthase-like B: direct, Zhong et al. 2010, PMID 20935069
- CTL2 (AT3G16920), chitinase-like protein: direct, Zhong et al. 2010, PMID 20935069
- GUS3 (AT5G34940), glucuronidase 3: direct, Zhong et al. 2010, PMID 20935069
- GUT2 (AT1G27440), Exostosin family protein: direct, Zhong et al. 2010, PMID 20935069
- IRX14-L (AT5G67230), Nucleotide-diphospho-sugar transferases superfamily protein: direct, Zhong et al. 2010, PMID 20935069
- PARVUS (AT1G19300), Nucleotide-diphospho-sugar transferases superfamily protein: direct, Zhong et al. 2010, PMID 20935069
- scpl20 (AT4G12910), serine carboxypeptidase-like 20: direct, Zhong et al. 2010, PMID 20935069
- UXS3 (AT5G59290), UDP-glucuronic acid decarboxylase 3: direct, Zhong et al. 2010, PMID 20935069
- UXS6 (AT2G28760), UDP-XYL synthase 6: direct, Zhong et al. 2010, PMID 20935069
- XND1 (AT5G64530), xylem NAC domain 1: direct, Zhong et al. 2010, PMID 20935069
- XCP1 (AT4G35350), xylem cysteine peptidase 1: direct, Zhong et al. 2010, PMID 20935069
- XCP2 (AT1G20850), xylem cysteine peptidase 2: direct, Zhong et al. 2010, PMID 20935069
- RNS3 (AT1G26820), ribonuclease 3: direct, Zhong et al. 2010, PMID 20935069
- MC8 (AT1G16420), metacaspase 8: direct, Zhong et al. 2010, PMID 20935069
- MC9 (AT5G04200), metacaspase 9: direct, Zhong et al. 2010, PMID 20935069
- TUA2 (AT1G50010), tubulin alpha-2 chain: direct, Zhong et al. 2010, PMID 20935069
- AT1G23460, Pectin lyase-like superfamily protein: direct
- AT1G70500, Pectin lyase-like superfamily protein: direct
- N/A: direct

Regulator gene: AT1G32770, NAC domain containing protein 12
